Hydrogen Sulfide
Caenorhabditis elegans, Comparative Toxicogenomics Database, MeSH D006862

Hydrogen Sulfide results in increased expression of mRNA:
- clec-222, cysl-2, dhs-8, gst-19, ilys-2, mtl-1, nhr-57, nit-1, nspa-1, nspa-10, nspa-2, nspa-4, nspa-5, nspa-6, nspe-2, nspe-3, nspe-4, nspe-5, nspe-6, nspe-7, rhy-1, skr-9, sqrd-1, srw-67 (PMID 21980473)
